Post-partum depression: From clinical understanding to preclinical assessments
Post-partum depression: From clinical understanding to preclinical assessments. Lorrane K. S. Moreira, et al. Front Psychiatry. 2023;14:1173635. PMC10151489, F2

Hypothetical pathways contributing to peripartum depressive readouts. Stress-induced activation of the HPA axis could lead to a chain of events involving cortisol release and autonomic nervous system (ANS) release of catecholamines. Both HPA and ANS are highly coordinated and interconnected with the overall impact on neuroendocrine (reduced levels of progesterone, oxytocin, and estrogen), monoamines (norepinephrine, serotonin, and dopamine), and neuroinflammation (increased level of inflammatory cytokines) at the peripartum period. Long-term stress and reduced progesterone may lead to decreased GABAergic signaling, contributing to peripartum sleep disruption and anxiety. A high level of stress-induced immune-inflammatory activity could shift tryptophan-serotonin-melatonin metabolism to metabolites-driven kynurenine pathway. The downregulation of serotonin and melatonin synthesis coupled with the upregulation of kynurenic and quinolinic acid contribute to the depressive phenotype. The alterations in the tryptophan-kynurenine pathway can lead to excessive activation of N-Methyl-D-Aspartate receptor, inflammation, oxidative stress responses, and excitotoxicity leading to cellular damage, and depressive readouts in postpartum depression. A monoamine-lowering process with genetic polymorphism or a dramatic elevation of MAO-A following estrogen decline could potentiate stress-induced BDNF reductions increase the risk of neuronal damage and low mood. 5-HT, serotonin; ANS, autonomous nervous system; BDNF, brain-derived neurotrophic factor; DA, dopamine; GABA, gamma aminobutyric acid; HPA, hypothalamic–pituitary–adrenal; IDO, indoleamine 2,3-dioxygenase enzyme; MAO, Monoamine oxidase enzyme; NE, norepinephrine; NF-κB, nuclear factor kappa B; NMDAR, N-Methyl-D-Aspartate receptor; TDO, tryptophan 2,3-dioxygenase enzyme.
